WDR83: pathway-derived functional interactions
Reactome functional interaction network. Organism: Homo sapiens.

WDR83 is functionally linked, without direction, to [same complex, shared input] BRAF, MAP2K1, MAP2K2, MAPK1, MAPK3, RAF1.
WDR83 is functionally linked, without direction, to [same complex] LAMTOR2, LAMTOR3.